An enzyme

Reaction:
- chondroitin D-glucuronate = dermatan L-iduronate

Reactions in KEGG:
- Chondroitin <=> Dermatan (R04104)

Substrates:
- chondroitin D-glucuronate

Products:
- dermatan L-iduronate

Pathways:
- Glycosaminoglycan biosynthesis - chondroitin sulfate / dermatan sulfate (map00532)
- Metabolic pathways (map01100)

The enzyme described above: chondroitin-glucuronate 5-epimerase
EC 5.1.3.19
Class: Isomerases > Racemases and epimerases > Acting on carbohydrates and derivatives
Systematic name: chondroitin-D-glucuronate 5-epimerase
Also called: polyglucuronate 5-epimerase; dermatan-sulfate 5-epimerase; urunosyl C-5 epimerase; chondroitin D-glucuronosyl 5-epimerase

Comment:
- Not identical with EC 5.1.3.17 heparosan-N-sulfate-glucuronate 5-epimerase.

Orthologs:
- chondroitin-glucuronate 5-epimerase (DSE, K01794): human DSE, DSEL

History:
- EC 5.1.3.19 created 1986

References:
- Malmstrom A and Aberg L. Biosynthesis of dermatan sulphate. Assay and properties of the uronosyl C-5 epimerase. Biochem J 201:489-93 (1982) PMID:7092807
